Relations of Homo sapiens ERLEC1P1 in Comparative Toxicogenomics Database, through Pathway Commons
This database curates links between chemicals and genes. Its gene-to-gene pairs are inferred by rule, often only because both genes are linked to the same chemical, so the cited papers may not show a direct effect.

ERLEC1P1 has its expression controlled by NOG [PMID 27188386].
ERLEC1P1 is affected by dorsomorphin [PMID 27188386]; entinostat [PMID 27188386]; panobinostat [PMID 27188386]; phenylmercury acetate [PMID 27188386]; valproic acid [PMID 24383497, 24935251, 27188386].